Automatic matches of the figure's words to Homo sapiens gene names (unchecked): FGF7, IGFBP1, LEPR, IL26, IL6, SFRP2, SFRP4, DKK2, JAG1, EBF2, SPP1, BMP4, BMP6, IGF2, IGF1, JAM2, CDH2, ALCAM, MMP14, ITGA2, CDH3, ITGA1, ITGA9, ITGA8, IGFBP4, IGFBP2, DCN

Caption: Proposed signaling pathways that are responsible for supporting hematopoietic stem and progenitor cell (HSPC) expansion through mesenchymal stromal cell (MSC) co-culture. (A) Schematic with genes encoding factors responsible for HSPC regulation and their pathways; blue - genes upregulated in MSC expanded with fetal bovine serum supplemented medium (FBS-MSC), red - genes upregulated in MSC expanded with human platelet lysate (hPL-MSC). (B) Genes upregulated in more supportive FBS-MSC (left) and less supportive hPL-MSC (right). Light purple: genes that encode factors known to enhance HSPC proliferation. Dark purple: genes encoding factors known to inhibit HSPC proliferation
Paper: Differential effects of fetal bovine serum and human platelet lysate on mesenchymal stromal cell-mediated support of hematopoietic stem/progenitor cells: a functional and transcriptomic analysis. Maria Catarina Carreira, et al. Stem Cell Res Ther. 2026;17(NA). PMC12771711, F8
Pathway figure: Proposed signaling pathways that are responsible for supporting hematopoietic stem and progenitor cell (HSPC) expansion through mesenchymal stromal cell (MSC) co-culture
